Kdm4a: innate immunity interactions
Curated in InnateDB. Organism: Mus musculus.

- Kdm4a interacts with Ifnb1 (transcriptional regulation; Ifnb1 dna). chromatin immunoprecipitation assay, embryonic fibroblast, PMID 24656046
- Rela interacts with Kdm4a (physical association). coimmunoprecipitation, macrophage, bone marrow-derived macrophage, PMID 24656046